Transport in Escherichia coli LF82
Subsystem of iLF82_1304, a genome-scale metabolic model of Escherichia coli LF82. It holds 15 reactions and 14 genes.

reaction | equation | compartment | EC | gene rule | PMID
OCDCEAt2pp: Octadecenoate transport via proton symport | H+ [periplasm] + Octadecenoate (n-C18:1) [periplasm] => H+ [cytosol] + Octadecenoate (n-C18:1) [cytosol] | several | - | vacJ [LF82_2406] | -
GLYBt2pp_copy2: Glycine betaine transport via proton symport (periplasm) | Glycine betaine [periplasm] + H+ [periplasm] <=> Glycine betaine [cytosol] + H+ [cytosol] | several | - | proP [LF82_1732] | -
HDCAt2pp: Hexadecanoate transport via proton symport | H+ [periplasm] + Hexadecanoate (n-C16:0) [periplasm] => H+ [cytosol] + Hexadecanoate (n-C16:0) [cytosol] | several | - | fadL [LF82_0621] | -
DXYLUDtex: 1-deoxy-d-xyluose transport | 1-deoxy-D-xylulose [extracellular space] <=> 1-deoxy-D-xylulose [periplasm] | several | - | phoE [LF82_1658] or ompN [LF82_1563] or ompC [LF82_1560] | -
CHITOBpts: Chitobiose transport via PTS | Chitobiose [periplasm] + Phosphoenolpyruvate [cytosol] => Chitobiose-6-phosphate [cytosol] + Pyruvate [cytosol] | several | - | chbA [LF82_0290] and chbB [LF82_0291] and chbC [LF82_0292] and ptsH [LF82_1769] and ptsI [LF82_1770] | - Closed in the default model.
RNAMtpp: Nicotinamide riboside transport | N Ribosylnicotinamide [periplasm] => N Ribosylnicotinamide [cytosol] | several | - | pnuC [LF82_1681] | -
LEUt4rpp: L-leucine transport in via sodium symport | L-Leucine [periplasm] + Sodium [periplasm] <=> L-Leucine [cytosol] + Sodium [cytosol] | several | - | brnQ [LF82_0245] | -
OCDCAt2pp: Octadecanoate transport via proton symport | H+ [periplasm] + Octadecanoate (n-C18:0) [periplasm] => H+ [cytosol] + Octadecanoate (n-C18:0) [cytosol] | several | - | vacJ [LF82_2406] | -
GULNLtex: L-gulonate transport | L-gulonate [extracellular space] <=> L-gulonate [periplasm] | several | - | phoE [LF82_1658] or ompN [LF82_1563] or ompC [LF82_1560] | -
TTDCAt2pp: Tetradecanoate transport via proton symport | H+ [periplasm] + Tetradecanoate (n-C14:0) [periplasm] => H+ [cytosol] + Tetradecanoate (n-C14:0) [cytosol] | several | - | yfdC [LF82_3072] | -
DDCAt2pp: Dodecanoate transport via proton symport | Dodecanoate (n-C12:0) [periplasm] + H+ [periplasm] => Dodecanoate (n-C12:0) [cytosol] + H+ [cytosol] | several | - | yfdC [LF82_3072] | -
INOSTtpp: Myo-inositol transport | H+ [periplasm] + Myo-Inositol [periplasm] => H+ [cytosol] + Myo-Inositol [cytosol] | several | - | - | -
INSTt2: Inositol transport in via proton symport | H+ [extracellular space] + Myo-Inositol [extracellular space] <=> H+ [cytosol] + Myo-Inositol [cytosol] | several | - | - | -
TCBt2ex: Tricarballylate transport into periplasm | Tricarballylate [extracellular space] => Tricarballylate [periplasm] | several | - | - | -
4HTHRtex: 4-hydroxy-L-threonine transport | 4-Hydroxy-L-threonine [extracellular space] <=> 4-Hydroxy-L-threonine [periplasm] | several | - | phoE [LF82_1658] or ompN [LF82_1563] or ompC [LF82_1560] | -

Genes: vacJ, proP, fadL, phoE, ompN, ompC, chbA, chbB, chbC, ptsH, ptsI, pnuC, brnQ, yfdC